ZDB-PUB-170624-8 tgfb1 regulation of hematopoietic stem cells
GO-CAM causal activity model. Organism: Danio rerio.
Gene products: g6pc3, jun, tgfb1b

Activities in causal order:
1. activity of tgfb1b [mutant phenotype: PMID 28642593]
   occurs in: hematopoietic stem cell [PMID 28642593]
   is causally upstream of or within, positive effect (+) step 2 (JNK cascade) [mutant phenotype: PMID 28642593]

2. JNK cascade
   occurs in: endothelial cell [PMID 28642593]
   is causally upstream of, positive effect (+) step 3 (jun DNA-binding transcription factor activity, RNA polymerase II-specific) [mutant phenotype: PMID 28642593]

3. DNA-binding transcription factor activity, RNA polymerase II-specific, enabled by jun [direct assay: PMID 28642593]
   input: g6pc3 [PMID 28642593]
   part of: regulation of transcription by RNA polymerase II (occurs in endothelial cell; input g6pc3) [PMID 28642593]
   directly positively regulates (+) step 4 (g6pc3 activity) [mutant phenotype: PMID 28642593]

4. activity of g6pc3 [mutant phenotype: PMID 28642593]
   occurs in: endothelial cell [PMID 28642593]
   is causally upstream of or within hematopoietic progenitor cell differentiation [genetic interaction, mutant phenotype: PMID 28642593]

5. activity of tgfb1b [mutant phenotype: PMID 28642593]
   is causally upstream of or within hematopoietic progenitor cell differentiation [genetic interaction, mutant phenotype: PMID 28642593]